ZMYM2 protein (gene ZMYM2, UniProt A6QLH9, BMDBP02327)

Organism: Bos taurus
Type: enzyme
General function: Involved in zinc ion binding

Associated metabolites
Zinc